Organism: Homo sapiens

Regulation collected from pathway and interaction resources:
1. IL4 (Interleukin-4) acts on [this complex] [CellChatDB, CellPhoneDB, DLRP, HPMR, ICELLNET; PMID 7918378, 8266078, 15546386, 7795521]

Intercellular roles and location: adhesion, cell adhesion, cell surface, extracellular, plasma membrane, plasma membrane transmembrane, receptor, transmembrane

Target: IL2RG+IL4R
Identifier: complex of P24394_P31785